Carbohydrate metabolism in Cupriavidus necator (strain ATCC 43291 / DSM 13513 / CCUG 52238 / LMG 8453 / N-1) (Ralstonia eutropha)

Class: Carbohydrate metabolism

Member: D-apionate oxidoisomerase, gene apnO (CNE_BB1p11570), UniProt F8GV06, EC 1.1.1.421
  D-apionate + NAD(+) = 3-oxoisoapionate + NADH + H(+) [RHEA:57044] PMID:29867142
  Cofactors: Zn(2+)
  Function: Involved in catabolism of D-apiose. Catalyzes the conversion of D-apionate to 3-oxo-isoapionate.
  Evidence for the pathway: experimental (PMID:29867142)
